EC 2.5.1.M1 (BRENDA)
BRENDA pathways: peptidoglycan biosynthesis
KEGG pathways: Biosynthesis of secondary metabolites; Peptidoglycan biosynthesis; Terpenoid backbone biosynthesis
MetaCyc pathways: all trans undecaprenyl diphosphate biosynthesis; di-trans,poly-cis-undecaprenyl phosphate biosynthesis